Reaction: Ethylbenzene + Oxygen + NADH + H+ <=> cis-1,2-Dihydro-3-ethylcatechol + NAD+
KEGG reaction R05440

Equation:
Ethylbenzene + Oxygen + NADH + H+ <=> cis-1,2-Dihydro-3-ethylcatechol + NAD+

Compounds:
- NAD+ (C00003, C21H28N7O14P2)
- NADH (C00004, C21H29N7O14P2)
- Oxygen (C00007, O2)
- H+ (C00080, H)
- cis-1,2-Dihydro-3-ethylcatechol (C06727, C8H12O2)
- Ethylbenzene (C07111, C8H10)

Substrate-product pairs:
- NAD+ / NADH (RC00001)
- cis-1,2-Dihydro-3-ethylcatechol / Ethylbenzene (RC00098)

Pathways:
- Ethylbenzene degradation (map00642)
- Metabolic pathways (map01100)
- Microbial metabolism in diverse environments (map01120)
- Degradation of aromatic compounds (map01220)

Enzymes:
- (EC 1.14.12.-)

Orthologs:
- ethylbenzene dioxygenase subunit alpha (etbAa, K14748)
- ethylbenzene dioxygenase subunit beta (etbAb, K14749)
- ethylbenzene dioxygenase ferredoxin component (etbAc, K14750)

Comment:
- ethylbenzene dioxygenase
